Candidate Homo sapiens genes, from OCR of the figure and alias matching: CD4, NGF, C3

Caption: The classical pathway or the lectin pathway can both activate the complement system (left) resulting in a proteolytic split of C3, which releases C3a and C3b. C3b (not shown) becomes a part of an enzyme known as the C5 convertase, which cleaves another complement protein called C5, releasing C5a and C5b. C5b (not shown) participates in the assembly of the membrane attack complex (MAC), which can lead to nerve damage when it forms on neuronal membranes (right). Complement cleavage products C3a and C5a can bind to the C3a receptor (C3aR) and the C5a receptor (C5aR) on myeloid cells called macrophages (top center), potentially inducing the synthesis of neuronal growth factors (NGF). NGF production could cause nerve damage through the overactivation of TRPV1 on sensory neurons. T helper cells (CD4 T cells, top left) coordinate with C3 to damage nerve cells upon HSV-1 infection. This coordination may happen through T helper cells producing interferon, which then induces myeloid cells (top center) to synthesize local complement proteins.
Paper: Looking into nerve damage in the cornea. Mihaela Gadjeva. eLife. 2019;8:e51497. PMC6783260, F1
Pathway figure: Complement activation triggers neuronal damage
